digiproside (cpd22707) in ModelSEED biochemistry

formula C29H44O8, charge 0, mass 520.0; SMILES C[C@H]1O[C@H](O[C@H]2CC[C@@]3(C)[C@H](CC[C@@H]4[C@@H]3CC[C@]3(C)[C@@H](C5=CC(=O)OC5)CC[C@]43O)C2)[C@H](O)[C@@H](O)[C@H]1O; InChIKey WQMLFJWIKARBFW-KEYYLQDISA-N

Synonyms: (digitoxigenin-3beta-yl)-beta-D-fucopyranoside

MetaCyc CPD-10538

Formed in:
- Cerberigenin + UDP-fucose <=> UDP + H+ + digiproside (rxn25862)
- Cerberigenin + UDP-6-deoxygalactose <=> UDP + H+ + digiproside (rxn60606)
Consumed in:
- digiproside + UDP-GLUCOSE <=> UDP + H+ + glucodigifucoside (rxn25863)
- H2O + digiproside <=> Cerberigenin + D-Fucoses (rxn25867)
- UDP-glucose + digiproside <=> UDP + H+ + glucodigifucoside (rxn37432)
- H2O + digiproside <=> D-Fucose + Cerberigenin (rxn57890)